Curated chemical-gene interactions, Comparative Toxicogenomics Database
Organism: Homo sapiens

Interactions in context:
- CYP2A6 protein results in increased chemical synthesis of the compound (PMID 12505289)
- [CYP2A6 protein results in increased metabolism of 1,7-dimethylxanthine] which results in increased chemical synthesis of the compound (PMID 19215233)

Effects on cell and tissue processes:
- [[Quercetin affects xenobiotic catabolic process] which affects the metabolism of Caffeine] which results in increased abundance of the compound, in Urine (PMID 19215233)

Compound: 1,7-dimethyluric acid (MeSH C053084)
